Curated chemical-gene interactions, Comparative Toxicogenomics Database
Organism: organism not stated

The compound binds to protein:
- CDK2 (PMID 21417417)

Compound: 7-benzylamino-5-(2-(hydroxymethyl)propyl)amino-3-isopropyl-1(2)H-pyrazolo(4,3-d)pyrimidine (MeSH C559145)
